# TRMT1
Organism: Homo sapiens
Identifier: Q9NXH9
Protein name: tRNA (guanine(26)-N(2))-dimethyltransferase

Regulation collected from pathway and interaction resources:
- Binding partners, no direction known: MAGEA11 [HPRD, IntAct, SPIKE; PMID 16189514, 21516116, 32296183]

Intercellular roles and location: intracellular